Organism: Pseudomonas aeruginosa PAO1
Location: Cytoplasmic
General function: cellular protein metabolic process, translational initiation
Specific function: translation initiation factor activity

## Gene Ontology
Function: translation initiation factor activity
Process: cellular protein metabolic process; translational initiation

Protein: translation initiation factor IF-3 (infC, PA2743)